MNXR115884: Formate:ferricytochrome-b1 oxidoreductase

Reaction: ferricytochrome b1 (MNXM114108) + formate (MNXM39) = ferrocytochrome b1 (MNXM114109) + CO2 (MNXM13)
Not balanced or not checked.
Compounds:
- ferricytochrome b1 (MNXM114108; chebi:16748)
- formate (MNXM39; chebi:15740), CHO2, charge -1, SMILES [H]C(=O)[O-]
- ferrocytochrome b1 (MNXM114109; chebi:16762)
- CO2 (MNXM13; chebi:16526), CO2, charge 0, SMILES O=C=O
EC numbers: 1.2.2.1 (formate dehydrogenase (cytochrome))

The same reaction in each source database:
- MetaCyc FORMATE-DEHYDROGENASE-CYTOCHROME-RXN: a ferricytochrome  b1 + formate = a ferrocytochrome  b1 + CO2 + H+
- ModelSEED rxn02254 (Formate:ferricytochrome-b1 oxidoreductase): Formate + Ferricytochrome b1 = CO2 + H+ + Ferrocytochrome b1
- ModelSEED rxn19716 (formate dehydrogenase (cytochrome); FORMATE-DEHYDROGENASE-CYTOCHROME-RXN.c; formate dehydrogenase; formate:cytochrome b1 oxidoreductase; formate:ferricytochrome-b1 oxidoreductase): Formate + FERRICYTOCHROME-B1 = CO2 + FERROCYTOCHROME-B1
